OptFlux repository model iBP722: Oxidative Phosphorylation
Organism: an organism that the file does not name
4 reactions and 11 genes.
The model file names no subsystems; reactions are grouped by the subsystem or pathway that their identifiers have in BiGG, VMH, KEGG or MetaCyc, so a group may be only a fragment of its pathway.

1. NAD transhydrogenase (NADTRHD), EC 1.6.1.2
   NADH [cytosol] + H+ [periplasm] + NADP+ [cytosol] -> NADPH [cytosol] + H+ [cytosol] + NAD+ [cytosol]
   Genes: Asuc_1021 or Asuc_1022

2. NADH dehydrogenase (demethylmenaquinone-8 & 3 protons) (periplasm) (NADH18pp), EC 1.6.5.3
   NADH [cytosol] + 2-Demethylmenaquinone [cytosol] + 4 H+ [cytosol] -> 3 H+ [periplasm] + 2-Demethylmenaquinol 8 [cytosol] + NAD+ [cytosol]
   Genes: Asuc_1739 or Asuc_1980

3. NADPH:oxidized-thioredoxin oxidoreductase (TRDR), EC 1.8.1.9
   NADP+ + Thioredoxin <-> Thioredoxin disulfide + NADPH + H+  (cytosol)
   Genes: Asuc_1590

4. NADH dehydrogenase (menaquinone-8 & 0 protons) (NADH10)
   NADH [cytosol] + Menaquinone [cytosol] + 4 H+ [cytosol] -> 3 H+ [periplasm] + NAD+ [cytosol] + Menaquinol [cytosol]
   Genes: (((((Asuc_1740 or Asuc_1735) or Asuc_0602) or Asuc_1738) or Asuc_0603) or Asuc_1739) or Asuc_1736